Proposed metabolism of sulfoquinovose via reactions of the Embden-Meyerhoff-Parnas (glycolysis) pathway
Glycolytic Breakdown of Sulfoquinovose in Bacteria: a Missing Link in the Sulfur Cycle. Alexander B. Roy, et al. Appl Environ Microbiol. 2003 Nov;69(11):6434-6441. PMC262304, FIG. 2

Proposed metabolism of sulfoquinovose via reactions of the Embden-Meyerhoff-Parnas (glycolysis) pathway. Pathways to the left of the dotted line are for glucose 6-phosphate. Enzymes catalyzing each reaction are the following: reaction 1, phosphoglucose isomerase; reaction 2, phosphofructokinase; reaction 3, aldolase; reaction 4, triosephosphate isomerase; reaction 5, glyceraldehyde 3-phosphate dehydrogenase; reaction 6, phosphoglycerate kinase; reaction 7, phosphoglycerate isomerase; reaction 8, glycerophosphate dehydrogenase; reaction 9, glycerophosphatase. Reactions to the right of the dotted line (with primed numbers for the reaction steps) show the proposed corresponding reactions for sulfoquinovose. Dihydroxyacetone phosphate produced from C-1-C-3 of sulfoquinovose at the aldolase step (3′) provides assimilable carbon for growth. The C-4-C-6 carbon fragment bearing the sulfonate group is converted to the observed intermediates shown in bold. Pi, inorganic phosphate.
